RYBP: innate immunity interactions
Curated in InnateDB. Organism: Homo sapiens.

- BMI1 interacts with RYBP (physical association). affinity chromatography technology, PMID 22325352; coimmunoprecipitation, epithelial cell, prostate gland, PMID 24457600; affinity chromatography technology, PMID 24457600
- EED interacts with RYBP (physical association). anti bait coimmunoprecipitation, epithelial cell, prostate gland, PMID 24457600; affinity chromatography technology, PMID 24457600
- RNF2 interacts with RYBP (physical association). affinity chromatography technology, PMID 22325352; anti bait coimmunoprecipitation, epithelial cell, prostate gland, PMID 24457600; affinity chromatography technology, PMID 24457600
- RYBP interacts with ELAVL1 (physical association; RYBP rna). anti bait coimmunoprecipitation, epithelial cell, cervical cancer cell line, PMID 19322201